esrrd (ZFIN:ZDB-GENE-040616-3)
Organism: Danio rerio
Type: Gene Ontology causal activity model

Annotated activities:
- esrrd has DNA-binding transcription factor activity [direct assay: PMID 15088146]
- esrrd acts causally upstream of or within DNA-templated transcription [direct assay: PMID 15088146]
Other statements:
- esrrd (located in nucleus) [curator inference: PMID 15088146]